Beta catenin degradation signaling (Canonical) ( Drosophila Wingless/Wnt signaling pathway Diagram )

Organism: Drosophila melanogaster
Source: INOH (Pathway Commons 12) MI0018552; GO: SCF-dependent proteasomal ubiquitin-dependent protein catabolic process (GO:0031146)

PMID: 15473860

Steps in order:

Step 1: Binding
Reaction: beta-catenin + APC + Axin + GSK-3 -> Axin:APC:beta-catenin:GSK-3 {form 1}
Compartment: cytosol
Where:
  beta-catenin: family of Homo sapiens CTNNB1; Caenorhabditis elegans wrm-1; Drosophila melanogaster arm; Xenopus laevis ctnnb1.L
  APC: family of Homo sapiens APC; Caenorhabditis elegans apr-1; Drosophila melanogaster Apc; Xenopus laevis apc.L
  Axin: family of Homo sapiens AXIN1, AXIN2; Drosophila melanogaster Axn; Xenopus laevis axin1.L
  GSK-3: any of GSK3B
  Axin:APC:beta-catenin:GSK-3 {form 1} = complex of GSK-3, beta-catenin, Axin, APC
PMID: 10073940, 9554852, 15473860, 9556553, 9601641
Followed by: step 2

Step 2: Phosphorylation
Reaction: beta-catenin -> beta-catenin_p {phosphorylated}
Compartment: cytosol
Enzyme or catalyst: GSK-3
Where:
  beta-catenin_p: family of Homo sapiens CTNNB1; Caenorhabditis elegans wrm-1; Drosophila melanogaster arm; Xenopus laevis ctnnb1.L
PMID: 8666229, 15473860
Followed by: step 3

Step 3: Ubiquitination reaction
Reaction: beta-catenin_p {phosphorylated} -> beta-catenin_p_Ub {ubiquitinated, phosphorylated}
Compartment: cytosol
Enzyme or catalyst: SCF ubiquitin ligase complex {form 2}
Where:
  beta-catenin_p_Ub: family of Homo sapiens CTNNB1; Caenorhabditis elegans wrm-1; Drosophila melanogaster arm; Xenopus laevis ctnnb1.L
  SCF ubiquitin ligase complex {form 2} = complex of Cul1, beta-TrCP, Skp1, Rbx1
  Cul1: family of Homo sapiens CUL1; Drosophila melanogaster Cul1
  beta-TrCP: family of Homo sapiens BTRC; Drosophila melanogaster slmb
  Skp1: family of Homo sapiens SKP1; Drosophila melanogaster SkpA
  Rbx1: family of Drosophila melanogaster Roc1a
PMID: 10228155, 15473860, 10072378
Followed by: step 4

Step 4: Proteasome degradation
Reaction: beta-catenin_p_Ub {ubiquitinated, phosphorylated} -> (degraded)
Compartment: cytosol
Enzyme or catalyst: 26S proteasome
PMID: 15473860

Members (7): Apc, Axn, Cul1, Roc1a, SkpA, arm, slmb
Homo sapiens genes: APC, AXIN1, AXIN2, BTRC, CTNNB1, CUL1, GSK3B, SKP1
Xenopus laevis genes: apc.L, axin1.L, ctnnb1.L
Caenorhabditis elegans genes: apr-1, wrm-1